Caption: RAS/RAF/MEK/ERK pathway as it functions in cells lacking BRAF gene mutations. RTK – receptor tyrosine kinase; RAS – rat sarcoma virus protein; GTP – guanosine-5′-triphosphate; BRAF – serine/threonine-protein kinase B-Raf; ARAF – serine/threonine-protein kinase A-Raf; CRAF – serine/threonine-protein kinase C-Raf; P – phosphorus; MEK – mitogen-activated protein kinase; ERK1/2 – extracellular signal-regulated kinase 1/2. According to Planchard et al. (2024) and Smalley and Smalley (2018)
Paper: Targeting BRAF in cancers – from molecular diagnostics to personalized therapy. Zuzanna Pyc, et al. BioTechnologia (Pozn). 2025;106(4). PMC12848866, F1
Pathway figure: RAS/RAF/MEK/ERK pathway as it functions in cells lacking BRAF gene mutations
